One subsystem of Published model iRS1597, a genome-scale metabolic model of Arabidopsis thaliana: 3 reactions and 5 genes.
The model file names no subsystems; reactions are grouped by the subsystem or pathway that their identifiers have in BiGG, VMH, KEGG or MetaCyc, so a group may be only a fragment of its pathway.

1. 1D-myo-Inositol 3-phosphate phosphohydrolase
   H2O + 1D-myo-Inositol 3-phosphate → Orthophosphate + myo-Inositol  (cytoplasm)
   Genes: VTC4

2. dTDPglucose 4,6-hydro-lyase
   H2O + 4,6-Dideoxy-4-oxo-dTDP-D-glucose ⇌ dTDP-glucose  (cytoplasm)
   Genes: UXS5 or UXS1

3. ATP:1D-1-guanidino-3-amino-1,3-dideoxy-scyllo-inositol
   ADP + 2 H+ + N1-Amidinostreptamine 6-phosphate ⇌ ATP + 1D-1-Guanidino-3-amino-1,3-dideoxy-scyllo-inositol  (cytoplasm)
   Genes: SRPK4 and CPK17

Subsystem: Streptomycin biosynthesis